N-acetylneuraminate degradation in Salmonella gallinarum (strain 287/91 / NCTC 13346)

Class: Amino-sugar metabolism

Sub-pathway: D-fructose 6-phosphate from N-acetylneuraminate
Step 1 of 5: N-acetylneuraminate lyase, gene nanA (SG3229), UniProt B5RET7, EC 4.1.3.3
  aceneuramate = aldehydo-N-acetyl-D-mannosamine + pyruvate [RHEA:23296]
  Location: Cytoplasm
  Function: Catalyzes the reversible aldol cleavage of N-acetylneuraminic acid (sialic acid; Neu5Ac) to form pyruvate and N-acetylmannosamine (ManNAc) via a Schiff base intermediate.
  Evidence for the pathway: by sequence model
Step 2 of 5: N-acetylmannosamine kinase, gene nanK (SG3226), UniProt B5RET4, EC 2.7.1.60
  an N-acyl-D-mannosamine + ATP = an N-acyl-D-mannosamine 6-phosphate + ADP + H(+) [RHEA:23832]
  Function: Catalyzes the phosphorylation of N-acetylmannosamine (ManNAc) to ManNAc-6-P.
  Evidence for the pathway: by sequence model
Step 5 of 5: Glucosamine-6-phosphate deaminase, gene nagB (SG0681), UniProt B5R824, EC 3.5.99.6
  alpha-D-glucosamine 6-phosphate + H2O = beta-D-fructose 6-phosphate + NH4(+) [RHEA:12172]
  Regulation: Allosterically activated by N-acetylglucosamine 6-phosphate (GlcNAc6P).
  Evidence for the pathway: by sequence model
